Reaction: H(+) (MNXM1) [side 1] + ADP (MNXM40333) [side 1] + cyclosporin A metabolite M1 (MNXM744616) [side 2] + phosphate (MNXM9) [side 1] = ATP (MNXM3) [side 1] + cyclosporin A metabolite M1 (MNXM744616) [side 1] + H2O (WATER) [side 1]
Mass and charge balanced. Transport between compartments.

The same reaction in each source database:
- BiGG: ADP C10H12N5O10P2 [cytosol] + H+ [cytosol] + Phosphate [cytosol] + AM9 (cyclosporine) [extracellular] = ATP C10H12N5O13P3 [cytosol] + H2O H2O [cytosol] + AM9 (cyclosporine) [cytosol]
- VMH: Water [cytosol] + ATP [cytosol] + AM9 (cyclosporine) [cytosol] => h [cytosol] + ADP [cytosol] + hydrogenphosphate [cytosol] + AM9 (cyclosporine) [extracellular]

Names: Efflux of AM9-cyclosporine into bile

Source identifiers: BiGG AM9CSAteb, VMH AM9CSAteb
MetaNetX MNXR154636
